MNXR106198: Resistance-Nodulation-Cell Division (RND)

Reaction: hydrogencarbonate [side 1] + prostaglandin G2 [side 2] + S-glutathionyl-ethacrynic-acid [side 1] = hydrogencarbonate [side 2] + prostaglandin G2 [side 1] + S-glutathionyl-ethacrynic-acid [side 2]
Mass and charge balanced. Transport between compartments.
Compounds:
- hydrogencarbonate (MNXM1094693; chebi:17544), CHO3, charge -1, SMILES [H]OC(=O)[O-]
- prostaglandin G2 (MNXM1103934; chebi:82629), C20H31O6, charge -1, SMILES CCCCC[C@@H](/C=C/[C@@H]1[C@@H](C/C=C\CCCC(=O)[O-])[C@@H]2C[C@H]1OO2)OO
- S-glutathionyl-ethacrynic-acid (MNXM162248; biggM:HC02201), C23H27Cl2N3O9S, charge 0, SMILES C=C(CC)C(=O)C1=C(Cl)C(Cl)=C(OCC(=O)SC[C@H](NC(=O)CC[C@H](N)C(=O)O)C(=O)NCC(=O)O)C=C1
EC numbers: 2.A.60.1.5

The same reaction in each source database:
- BiGG r2301 (Resistance-Nodulation-Cell Division (RND)): Bicarbonate [extracellular] + S-glutathionyl-ethacrynic-acid [extracellular] + Prostaglandin-g2 [cytosol] = Bicarbonate [cytosol] + S-glutathionyl-ethacrynic-acid [cytosol] + Prostaglandin-g2 [extracellular]
